Pathway figure: Major phenotypic responses in activated, myofibroblast-like cells (HSC/MFs) as well as, more generally, in hepatic MFs
Paper: ERK Pathway in Activated, Myofibroblast-Like, Hepatic Stellate Cells: A Critical Signaling Crossroad Sustaining Liver Fibrosis. Beatrice Foglia, et al. Int J Mol Sci. 2019 Jun;20(11):2700. PMC6600376, F3
Candidate Homo sapiens genes, from OCR of the figure and alias matching: TGFB1, TIMP1, TIMP2
Candidate Mus musculus genes, from OCR of the figure and alias matching: Tgfb1, Timp1, Timp2
